Pathway figure: Targeting the renin−angiotensin signaling pathway in COVID-19: Unanswered questions, opportunities, and challenges
Paper: Targeting the renin−angiotensin signaling pathway in COVID-19: Unanswered questions, opportunities, and challenges. Krishna Sriram, et al. Proc Natl Acad Sci U S A. 2020 Nov 24;117(47):29274-29282. PMC7703541, F2
Automatic matches of the figure's words to Homo sapiens gene names (unchecked): AGTR1, ACE2, AGTR2, MAS1, MRGPRD

Caption: A simplified schema illustrating the RAS pathway and available pharmacological agents to modulate the effects of this pathway. Besides ACE1 and ACE2, other enzymes (not shown) such as membrane metalloendopeptidase and prolyl endopeptidase also participate in this pathway. Ref. illustrates these effects in more detail. MRGPRD, MAS related GPR family member D.
